# Sox9 (SRY-box transcription factor 9)

Organism: Rattus norvegicus
Source: PhosphoSitePlus regulatory sites

Modified sites with a known effect (1):
- K62 acetylation: KGEPDLKkESEEDKF | function: intracellular localization | process: cell growth, induced; transcription, induced | note: Binding of SOX9 to FGF1 or PDGF-alpha promoter | PMID 34156114

Protein type: DNA-binding; Transcription factor
UniProt: F1LYL9
